Organism: Shewanella baltica (strain OS223)

Sub-pathway: L-valine from pyruvate
Step 3 of 4: Dihydroxy-acid dehydratase, gene ilvD (Sbal223_3932), UniProt B8E8A9, EC 4.2.1.9
  (2R)-2,3-dihydroxy-3-methylbutanoate => 3-methyl-2-oxobutanoate + H2O [RHEA:24809]
  (2R,3R)-2,3-dihydroxy-3-methylpentanoate => (S)-3-methyl-2-oxopentanoate + H2O [RHEA:27694]
  Cofactors: [2Fe-2S] cluster, Mg(2+)
  Evidence for the pathway: by sequence model

Pathway: L-valine biosynthesis (amino-acid biosynthesis) in Shewanella baltica (strain OS223).
